MNXR191220: D-Galactose:NADP+ 1-oxidoreductase

Reaction: alpha-D-galactose (MNXM1364486) + NADP(+) (MNXM5) = H(+) (MNXM1) + D-galactono-1,4-lactone (MNXM3005) + NADPH (MNXM738702)
Mass and charge balanced.
Compounds:
- alpha-D-galactose (MNXM1364486; chebi:28061), C6H12O6, charge 0, SMILES OC[C@H]1O[C@H](O)[C@H](O)[C@@H](O)[C@H]1O
- NADP(+) (MNXM5; chebi:58349), C21H25N7O17P3, charge -3, SMILES NC(=O)C1=CC=C[N+]([C@@H]2O[C@H](COP(=O)([O-])OP(=O)([O-])OC[C@H]3O[C@@H](N4C=NC5=C4N=CN=C5N)[C@H](OP(=O)([O-])[O-])[C@@H]3O)[C@@H](O)[C@H]2O)=C1
- H(+) (MNXM1; mnx:PROTON), H, charge 1, SMILES [H+]
- D-galactono-1,4-lactone (MNXM3005; chebi:15895), C6H10O6, charge 0, SMILES O=C1O[C@@H]([C@H](O)CO)[C@H](O)[C@H]1O
- NADPH (MNXM738702; chebi:57783), C21H26N7O17P3, charge -4, SMILES NC(=O)C1=CN([C@@H]2O[C@H](COP(=O)([O-])OP(=O)([O-])OC[C@H]3O[C@@H](N4C=NC5=C4N=CN=C5N)[C@H](OP(=O)([O-])[O-])[C@@H]3O)[C@@H](O)[C@H]2O)C=CC1
EC numbers: 1.1.1.120 (galactose 1-dehydrogenase (NADP(+)))

The same reaction in each source database:
- ModelSEED rxn15131 (D-Galactose:NADP+ 1-oxidoreductase; R01097): NADP + alpha-D-Galactose = NADPH + H+ + D-Galactono-1,4-lactone
